Olfr1324 (MGI:MGI:3031158)
GO-CAM causal activity model. Organism: Mus musculus.

Annotated activities:
- Or1aa2 acts causally upstream of or within G protein-coupled receptor signaling pathway [PMID 14611657]
- Or1aa2 acts causally upstream of or within sensory perception of smell [PMID 14611657]
- Or1aa2 has olfactory receptor activity [PMID 14611657]
Other statements:
- Or1aa2 (located in membrane) [PMID 14611657]